HMOX1 (heme oxygenase 1)
Homo sapiens, PhosphoSitePlus regulatory sites

Protein type: Cofactor and Vitamin Metabolism - porphyrin and chlorophyll; EC 1.14.99.3; Oxidoreductase
UniProt: P09601

Modified sites with a known effect (3):
- S188 phosphorylation: LYRSRMNsLEMTPAV | domain Heme_oxygenase | function: molecular association, regulation; enzymatic activity, induced | protein binding: BVR (induced); POR (induced) | PMID 15581622
- K243 acetylation: LRQRASNkVQDSAPV | function: molecular association, regulation | process: carcinogenesis, induced; cell motility, induced; cell growth, induced | protein binding: JunD (induced) | note: Interaction leads to AP-1 transcriptional activation | PMID 28846111
- K256 acetylation: PVETPRGkPPLNTRS | function: molecular association, regulation | process: carcinogenesis, induced; cell motility, induced; cell growth, induced | protein binding: JunD (induced) | note: Interaction leads to AP-1 transcriptional activation | PMID 28846111
